LSM1-7-PAT1 complex, variant LSM1A-LSM3B-LSM6B-PAT1H2
Organism: Arabidopsis thaliana
Complex Portal accession: CPX-1402
Assembly: Heterooctamer

A cytoplasmic complex essential for P-body formation and deadenylation-dependent decapping of mRNA thereby regulating mRNA decay and subsequent degradation by the 5-to-3-prime pathway. Loss of LMS1 subunits leads to a range of severe developmental abnormalities.

Properties: Based on data from mammalian and yeast orthologues the LSM1-7 ring forms first and subsequently binds Pat1 and the relevant mRNA. Arabidopsis has 2 loci for LSM1, LSM3 & LSM6 each and 3 for PAT1 resulting in a large range of variants.

Gene Ontology: P-body (GO:0000932); mRNA binding (GO:0003729); deadenylation-dependent decapping of nuclear-transcribed mRNA (GO:0000290); Lsm1-7-Pat1 complex (GO:1990726)

Components:
- LSM4 (Sm-like protein LSM4, UniProt F4K4E3), 1 copy
- LSM6B (Sm-like protein LSM36B, UniProt O22823), 1 copy
- LSM2 (Sm-like protein LSM2, UniProt Q1H595), 1 copy
- LSM1A (Sm-like protein LSM1A, UniProt Q945P8), 1 copy
- PAT1H2 (Protein PAT1 homolog 2, UniProt Q94C98), 1 copy
- LSM3B (Sm-like protein LSM3B, UniProt Q9C6K5), 1 copy
- LSM5 (Sm-like protein LSM5, UniProt Q9FKB0), 1 copy
- LSM7 (Sm-like protein LSM7, UniProt Q9SI54), 1 copy

Evidence: biological system reconstruction evidence based on inference from background scientific knowledge used in manual assertion (ECO:0005547)
References: PMID 25603932, PMID 23221597, PMID 23620288